# Transferred to 7.2.1.1
EC 1.6.5.8
Class: Oxidoreductases > Acting on NADH or NADPH > With a quinone or similar compound as acceptor

Comment:
- Transferred entry: NADH:ubiquinone reductase (Na+-transporting). Now EC 7.2.1.1, NADH:ubiquinone reductase (Na+-transporting)

History:
- EC 1.6.5.8 created 2011, deleted 2018
